MNXR116996: reaction in the MetaNetX namespace

Reaction: a reduced flavin + O2 + castasterone = an oxidized flavin + 26-hydroxycastasterone + H2O
Not balanced or not checked.
EC numbers: 1.14.14

The same reaction in each source database:
- MetaCyc RXN-11540: castasterone + dioxygen + a reduced [NADPH-hemoprotein reductase] => 26-hydroxycastasterone + H2O + an oxidized [NADPH-hemoprotein reductase]
